Regulon: ScrR regulon
Species: Lactobacillus plantarum WCFS1
Database: RegPrecise 3
Biological process: Sucrose utilization
Effector: Sucrose-6-phosphate
Regulator family: LacI
Regulator locus tag: lp_0188
Regulog: ScrR - Lactobacillaceae
Regulator type: Transcription factor
Regulation mode: repressor
Size: 5 genes in 2 operons
Method: comparative genomics reconstruction; positions are relative to the first gene's start codon

Regulated operons:
- scrA-scrK. Sites: TATGTCAATCGTTTGACATT at -193 (score 6.5); TGTATCAAACGCTTGACATA at -104 (score 6.1). Genes: scrA (lp_0185): Sucrose-specific PTS system, EIIABC component (EC 2.7.1.69); scrK (lp_0184): Fructokinase (EC 2.7.1.4).
- scrB-scrR-agl4. Sites: TATGTCAAGCGTTTGATACA at -171 (score 6); AATGTCAAACGATTGACATA at -82 (score 6.4). Genes: scrB (lp_0187): Sucrose-6-phosphate hydrolase (EC 3.2.1.26); scrR (lp_0188): Sucrose utilization transcriptional regulator ScrR, LacI family; agl4 (lp_0189): Oligo-1,6-glucosidase (EC 3.2.1.10).
